Organism: Homo sapiens
Source: HGNC, mainclass

Members (35):
1. CD177, CD59, GML, GPIHBP1, LY6D, LY6E, LY6G5B, LY6G5C, LY6G6C, LY6G6D, LY6G6F, LY6H, LY6K, LY6L, LY6S, LYNX1, LYPD1, LYPD2, LYPD3, LYPD4, LYPD5, LYPD6, LYPD6B, LYPD8, PATE1, PATE2, PATE3, PATE4, PINLYP, PLAUR, PSCA, SLURP1, SLURP2, SPACA4, TEX101

Category: LY6/PLAUR domain containing